Text mining of the figure suggests these Homo sapiens genes: BNIP3, MTOR, PPARA

Caption: The proposed mechanism by which L-Phe promotes liver steatosis. L-Phe reduces BNIP3 expression, thereby inhibiting BNIP3 recruitment of LC3B to form autophagosomes and initiate mitophagy to clear dysfunctional mitochondria. The accumulation of dysfunctional mitochondria promotes fatty acid synthesis by inhibiting AMPK and activating mTOR while inhibiting fatty acid β-oxidation through the suppression of the PPARα signalling pathway, resulting in lipid droplet deposition in the liver and incident liver steatosis
Paper: L-Phenylalanine promotes liver steatosis by inhibiting BNIP3-mediated mitophagy. Ying Sun, et al. Mol Med. 2025;31(NA). PMC12207805, F8
Pathway figure: Proposed mechanism by which L-Phe promotes liver steatosis
